EC 2.7.7.27: glucose-1-phosphate adenylyltransferase (BRENDA) (part 8 of 15)
Reaction: ATP + alpha-D-glucose 1-phosphate = diphosphate + ADP-glucose
Application in Triticum aestivum: agriculture highly significant correlation of enzyme activity with starch accumulation and grain growth in wheat under normal sowing, but not so under late sowing. Genotypic differences in the sensitivity to allosteric effectors are observed [Lohot 2010]
Names used in Triticum aestivum: ADP-glucose pyrophosphorylase [Ballicora 2004, Chen 2007, Meyer 2007, Dai 2010]; ADPGlc PPase [Ballicora 2004]; AGPase [Chen 2007, Dai 2010, Danishuddin 2011]; AGP-S [Sarma 2014]
Organism in Triticum aestivum: cultivars DL153-2, C306, HD2329, WH542 [Lohot 2010]

Protein in Spinacia oleracea: spinach [Ghosh 1966]; studied in [Copeland 1981, Yung 1982, Yung 1981, Kleczkowski 1991, Preiss 1978, Ballicora 2004, Chen 2007]
Natural substrates and products in Spinacia oleracea: ATP + alpha-D-glucose 1-phosphate <=> diphosphate + ADP-glucose (one of the main regulatory steps in starch biosynthesis in plants) [Ghosh 1966, Copeland 1981, Preiss 1978]; ATP + alpha-D-glucose 1-phosphate <=> diphosphate + ADP-glucose (first unique reaction in synthesis of alpha-1,4-glucosidic linkage) [Preiss 1978]; ATP + alpha-D-glucose 1-phosphate <=> diphosphate + ADP-glucose (major regulated step in the bacterial glycogen biosynthesis pathway) [Preiss 1978]; ATP + alpha-D-glucose 1-phosphate -> diphosphate + ADP-glucose (first committed step in synthesis of ADP-glucose) [Ballicora 2004]; ATP + alpha-D-glucose 1-phosphate <=> ADP-D-glucose + diphosphate [Chen 2007]
Substrates and products in Spinacia oleracea: ATP + alpha-D-glucose 1-phosphate <=> diphosphate + ADP-glucose [Ghosh 1966, Copeland 1981, Yung 1982, Yung 1981, Kleczkowski 1991, Preiss 1978]; ATP + alpha-D-glucose 1-phosphate -> diphosphate + ADP-glucose [Ballicora 2004]
Metals and ions in Spinacia oleracea: Mg2+ (requirement) [Yung 1982, Yung 1981, Kleczkowski 1991, Preiss 1978]; Mg2+ [Chen 2007]
Activators (+) in Spinacia oleracea: 2,3-diphosphoglycerate (activation) [Ghosh 1966]; 2,3-diphosphoglycerate (actvation of ADP-glucose synthesis) [Ghosh 1966]; 3-phosphoglycerate (allosteric activation) [Ghosh 1966, Copeland 1981]; 3-phosphoglycerate (activation) [Ghosh 1966, Copeland 1981, Kleczkowski 1991, Preiss 1978]; 3-phosphoglycerate (pH-dependent) [Ghosh 1966, Preiss 1978]; D-fructose 1,6-bisphosphate (kinetics) [Ghosh 1966]; D-fructose 1,6-bisphosphate (activation of pyrophosphorolysis) [Ghosh 1966, Copeland 1981]; D-fructose 1,6-bisphosphate (activation of ADP-glucose synthesis) [Ghosh 1966, Copeland 1981]; D-fructose 6-phosphate (activation) [Ghosh 1966, Copeland 1981, Yung 1982, Kleczkowski 1991, Preiss 1978]; D-fructose 6-phosphate (activation of ADPglucose synthesis) [Ghosh 1966, Copeland 1981]; D-ribose 5-phosphate (activation) [Ghosh 1966]; D-ribose 5-phosphate (slight activation) [Ghosh 1966]; D-ribose 5-phosphate (activation of ADP-glucose synthesis) [Ghosh 1966]; phosphoenolpyruvate (activation) [Ghosh 1966, Copeland 1981, Preiss 1978]; phosphoenolpyruvate (activation of pyrophosphorolysis) [Ghosh 1966, Copeland 1981]; phosphoenolpyruvate (ADPglucose synthesis) [Ghosh 1966, Copeland 1981]; Phosphoglycolate (slight activation, ADP-glucose synthesis) [Ghosh 1966]; 3-phosphoglycerate (strong) [Kleczkowski 1991]; ADP (activation, less effective than 3-phosphoglycerate) [Kleczkowski 1991]; AMP (activation, less effective than 3-phosphoglycerate) [Kleczkowski 1991]; D-fructose 1,6-bisphosphate [Kleczkowski 1991]; D-glucose 6-phosphate (activation) [Kleczkowski 1991]; pyridoxal 5'-phosphate (activation) [Kleczkowski 1991, Preiss 1978]; 1,6-Hexanediol bisphosphate (activation) [Preiss 1978]; 2-keto-3-deoxy phosphogluconate (activation) [Preiss 1978]; 2-oxobutyrate (slight activation, pyruvate analog) [Preiss 1978]; D-fructose 1,6-bisphosphate (allosteric activator) [Preiss 1978]; D-ribose 5-phosphate (D-fructose 6-phosphate analog) [Preiss 1978]; deoxyribose 5-phosphate (activation, D-fructose 6-phosphate analog) [Preiss 1978]; glyceraldehyde 3-phosphate [Preiss 1978]; Hydroxypyruvate (slight activation, pyruvate analog) [Preiss 1978]; NADPH [Preiss 1978]; pyridoxal 5'-phosphate (allosteric activator) [Preiss 1978]; sedoheptulose 1,7-diphosphate (activation) [Preiss 1978]; 3-phosphoglycerate [Ballicora 2004]; 3-phosphoglycerate (in leaves 30fold, DTT abolishes the activation at 1-5 mM) [Chen 2007]
Inhibitors (-) in Spinacia oleracea: ADP [Ghosh 1966]; phosphate (3-phosphoglycerate reverses, increasing concentration of Mg2+ does not overcome the inhibition; kinetics) [Ghosh 1966]; phosphate (allosteric inhibitor) [Copeland 1981]; phosphate [Kleczkowski 1991, Ballicora 2004]; ADP (allosteric inhibitor; not) [Preiss 1978]; AMP (allosteric inhibitor; kinetics; not) [Preiss 1978]; phosphate (allosteric inhibitor; kinetics; plants, algae, cyanobacteriae) [Preiss 1978]; phosphoenolpyruvate [Preiss 1978]; trehalose phosphate [Preiss 1978]
Ki in Spinacia oleracea: 0.038 mM for phosphate (pH 8.5, 37°C, in absence of 3-phosphoglycerate) [Ghosh 1966]; 0.06 mM for phosphate (pH 7.5, 37°C, in absence of 3-phosphoglycerate) [Ghosh 1966]; 0.14 mM for phosphate (pH 7.0, 37°C, in absence of 3-phosphoglycerate) [Ghosh 1966]; 0.72 mM for phosphate (pH 8.5, 37°C, in presence of 3-phosphoglycerate) [Ghosh 1966]; 1.15 mM for phosphate (pH 7.5, 37°C, in presence of 3-phosphoglycerate) [Ghosh 1966]; 1.2 mM for ADP (pH 7.5, 37°C, in absence of 3-phosphoglycerate) [Ghosh 1966, Preiss 1978]; 1.5 mM for phosphate (pH 7.0, 37°C, in presence of 3-phosphoglycerate) [Ghosh 1966]; 2 mM for ADP (pH 7.5, 37°C, in presence of 3-phosphoglycerate) [Ghosh 1966, Preiss 1978]; 0.045 mM for phosphate (pH 8.0, 37°C, in absence of 3-phosphoglycerate) [Copeland 1981]; 0.064 mM for phosphate (pH 7.3, 37°C, in absence of phosphoglycerate) [Copeland 1981]; 0.97 mM for phosphate (pH 7.3, 37°C, in presence of 3-phosphoglycerate) [Copeland 1981]; 1.27 mM for phosphate (pH 7.3, 37°C, in presence of 3-phosphoglycerate) [Copeland 1981]; 0.022 mM for phosphate (pH 7.5, in absence of activators) [Preiss 1978]; 1.3 mM for phosphate (pH 7.5, in presence of 1 mM 3-phosphoglycerate) [Preiss 1978]
KM in Spinacia oleracea: 0.031 mM for alpha-D-glucose 1-phosphate (pH 7.3, 37°C, in presence of 1 mM 3-phosphoglycerate) [Copeland 1981]; 0.045 mM for ATP (pH 7.3, 37°C, in presence of 1 mM 3-phosphoglycerate) [Copeland 1981]; 0.105 mM for alpha-D-glucose 1-phosphate (pH 7.3, 37°C, in absence of 3-phosphoglycerate) [Copeland 1981]; 0.32 mM for ATP (pH 7.3, 37°C, in absence of 3-phosphoglycerate) [Copeland 1981]; kinetic study [Preiss 1978]; effect of activators on substrate kinetic parameters of bacterial enzymes [Preiss 1978]
Specific activity in Spinacia oleracea: 24 µmol/min/mg [Ghosh 1966]; 156 µmol/min/mg [Copeland 1981]
Localisation in Spinacia oleracea: soluble [Ghosh 1966, Copeland 1981]; amyloplast [Kleczkowski 1991]
Source tissue in Spinacia oleracea: leaf [Ghosh 1966, Copeland 1981, Kleczkowski 1991, Preiss 1978, Ballicora 2004, Chen 2007]; endosperm [Kleczkowski 1991, Preiss 1978]
Subunits in Spinacia oleracea: heterotetramer (x * 44000 + x * 48000, SDS-PAGE) [Copeland 1981]; homotetramer [Copeland 1981, Yung 1982, Yung 1981, Preiss 1978]; heterotetramer (plant enzymes, composed of two large, 51000-60000 Da, and two small subunits, 50000-55000 Da) [Kleczkowski 1991]; homotetramer (bacterial enzyme is composed of four equally-sized subunits) [Kleczkowski 1991]; heterotetramer [Ballicora 2004]
Molecular weight in Spinacia oleracea: 44000 Da (x * 44000 + x * 48000, SDS-PAGE) [Copeland 1981]; 48000 Da (x * 44000 + x * 48000, SDS-PAGE) [Copeland 1981]; 206000 Da (sucrose density gradient ultracentrifugation) [Copeland 1981]; 210000-240000 Da [Kleczkowski 1991]
pH optimum in Spinacia oleracea: 8 (assay at) [Chen 2007]
Temperature optimum in Spinacia oleracea: 37 °C (assay at) [Chen 2007]
Stability in Spinacia oleracea: polyvinylpyrrolidone, i.e. PVP fractionation stabilizes during purification, 20% sucrose and 30 mM phosphate stabilize during purification [Copeland 1981]
Storage in Spinacia oleracea: 4°C, in 50 mM HEPES buffer, pH 7, 20% sucrose, 0.2 mM dithioerythritol, 1 mM EDTA, 2 weeks, about 60% loss of activity within 1 month [Copeland 1981]; frozen or 4°C, most stable in buffer containing 20% sucrose and 30 mM phosphate [Copeland 1981]
Cloning in Spinacia oleracea: survey of plant species and tissues from which cDNA sequences encoding the small and large subunit of ADPG pyrophosphorylase are available [Kleczkowski 1991]
Names used in Spinacia oleracea: ADP-glucose pyrophosphorylase [Ballicora 2004, Chen 2007]; ADPGlc PPase [Ballicora 2004]; AGPase [Chen 2007]

Protein in Serratia marcescens: studied in [Yung 1984, Preiss 1978, Ballicora 2004]; ATCC 274, ATCC 15365 and wild-type strain HY [Preiss 1976]
Natural substrates and products in Serratia marcescens: ATP + alpha-D-glucose 1-phosphate <=> diphosphate + ADP-glucose (major regulated step in the bacterial glycogen biosynthesis pathway) [Yung 1984, Preiss 1978]; ATP + alpha-D-glucose 1-phosphate <=> diphosphate + ADP-glucose (first unique reaction in synthesis of alpha-1,4-glucosidic linkage) [Preiss 1978]; ATP + alpha-D-glucose 1-phosphate <=> diphosphate + ADP-glucose (one of the main regulatory steps in starch biosynthesis in plants) [Preiss 1978]; ATP + alpha-D-glucose 1-phosphate -> diphosphate + ADP-glucose (first committed step in synthesis of ADP-glucose) [Ballicora 2004]
Substrates and products in Serratia marcescens: ATP + alpha-D-glucose 1-phosphate <=> diphosphate + ADP-glucose (specific for ATP) [Yung 1984, Preiss 1976]; ATP + alpha-D-glucose 1-phosphate <=> diphosphate + ADP-glucose (not: ITP) [Yung 1984, Preiss 1976]; ATP + alpha-D-glucose 1-phosphate <=> diphosphate + ADP-glucose (no substrate are GTP, dATP, CTP) [Yung 1984, Preiss 1976]; ATP + alpha-D-glucose 1-phosphate <=> diphosphate + ADP-glucose (not: dTTP, XTP) [Yung 1984, Preiss 1976]; ATP + alpha-D-glucose 1-phosphate <=> diphosphate + ADP-glucose (ADP-glucose synthesis at 50%, strain 274 or 75%, strain 15365 the rate of pyrophosphorolysis) [Preiss 1976]; ATP + alpha-D-glucose 1-phosphate <=> diphosphate + ADP-glucose [Preiss 1978]; ATP + alpha-D-glucose 1-phosphate -> diphosphate + ADP-glucose [Ballicora 2004]
Metals and ions in Serratia marcescens: Mg2+ (requirement) [Preiss 1976, Preiss 1978]; Mg2+ (ADPglucose synthesis) [Preiss 1976]
Activators (+) in Serratia marcescens: 1,6-Hexanediol bisphosphate (activation) [Yung 1984, Preiss 1978]; 2-phospho-D-glycerate (no activation) [Yung 1984]; 3-phosphoglycerate (activation) [Yung 1984, Preiss 1976, Preiss 1978]; 3-phosphoglycerate (no activation) [Yung 1984]; ADP (no activation) [Yung 1984]; AMP (no activation) [Yung 1984]; D-fructose 1,6-bisphosphate [Yung 1984]; D-fructose 6-phosphate (activation) [Yung 1984, Preiss 1976, Preiss 1978]; D-fructose 6-phosphate (no activation) [Yung 1984, Preiss 1978]; D-glucose 6-phosphate (no activation) [Yung 1984, Preiss 1976]; dihydroxyacetone phosphate (no activation) [Yung 1984, Preiss 1976]; NADPH (activation) [Yung 1984, Preiss 1978]; phosphoenolpyruvate (activation) [Yung 1984, Preiss 1976, Preiss 1978]; pyridoxal 5'-phosphate (activation) [Yung 1984, Preiss 1976, Preiss 1978]; sedoheptulose 1,7-diphosphate (activation) [Yung 1984, Preiss 1978]; 2-deoxy-D-ribose 5-phosphate (no activation) [Preiss 1976]; 2-keto-3-deoxy phosphogluconate (activation) [Preiss 1976, Preiss 1978]; 3-phosphoglycerate (slight activation) [Preiss 1976]; D-fructose 1,6-bisphosphate (slight activation) [Preiss 1976]; D-fructose 6-phosphate (slight activation) [Preiss 1976]; D-Glucose 1,6-bisphosphate (no activation) [Preiss 1976]; D-ribose 5-phosphate (activation) [Preiss 1976]; glyceraldehyde 3-phosphate (no activation) [Preiss 1976]; not: oxaloacetate, L-malate [Preiss 1976]; not: 2-oxoglutarate [Preiss 1976]; not: NADH, fumarate, succinate, acetyl-CoA, Glu, Ala, Asp, riboflavin 5'-phosphate [Preiss 1976]; NADP+ (no activation) [Preiss 1976]; phosphoenolpyruvate (kinetics) [Preiss 1976]; pyridoxal 5'-phosphate (slight activation) [Preiss 1976]; pyruvate (not) [Preiss 1976]; 2-oxobutyrate (slight activation, pyruvate analog) [Preiss 1978]; 3-phosphoglycerate (pH-dependent) [Preiss 1978]; D-fructose 1,6-bisphosphate (allosteric activator) [Preiss 1978]; D-ribose 5-phosphate (D-fructose 6-phosphate analog) [Preiss 1978]; deoxyribose 5-phosphate (activation, D-fructose 6-phosphate analog) [Preiss 1978]; glyceraldehyde 3-phosphate [Preiss 1978]; Hydroxypyruvate (slight activation, pyruvate analog) [Preiss 1978]; genus Serratia: no significant activation by glycolytic metabolites [Preiss 1978]; pyridoxal 5'-phosphate (allosteric activator) [Preiss 1978]
Inhibitors (-) in Serratia marcescens: ADP [Yung 1984]; AMP [Yung 1984, Ballicora 2004]; phosphate [Yung 1984]; ADP (less effective than AMP; phosphoenolpyruvate, fructose bisphosphate, pyridoxal phosphate, NADPH, 3-phosphoglycerate, fructose 6-phosphate or pyruvate does not reverse) [Preiss 1976]; AMP (ATCC 15365: very strong, ATP reverses) [Preiss 1976]; citrate [Preiss 1976]; FAD [Preiss 1976]; isocitrate [Preiss 1976]; NAD+ [Preiss 1976]; phosphate (strain ATCC274 up to 10 mM) [Preiss 1976]; ADP (allosteric inhibitor; glycolytic metabolites do not affect inhibition; less effective than AMP; not) [Preiss 1978]; AMP (allosteric inhibitor; glycolytic metabolites do not affect inhibition; kinetics; not; wild-type and mutant enzymes) [Preiss 1978]; phosphate (allosteric inhibitor; kinetics) [Preiss 1978]; phosphoenolpyruvate [Preiss 1978]; trehalose phosphate [Preiss 1978]
Ki in Serratia marcescens: 0.015 mM for AMP (pH 8.0, 37°C, strain ATCC 15365) [Preiss 1976]; 0.031 mM for AMP (pH 8.0, 37°C, strain ATCC 274) [Preiss 1976]; 0.235 mM for ADP (pH 8.0, 37°C, strain ATCC 15365) [Preiss 1976]; 8.7 mM for phosphate (pH 8.0, 37°C, strain ATCC 15365) [Preiss 1976]; 0.015 mM for AMP [Preiss 1978]; 0.23 mM for ADP [Preiss 1978]
KM in Serratia marcescens: kinetic parameters [Preiss 1976]; kinetic study [Preiss 1976, Preiss 1978]; effect of activators on substrate kinetic parameters of bacterial enzymes [Preiss 1978]
Specific activity in Serratia marcescens: 0.125 µmol/min/mg (strain ATCC 15365) [Preiss 1976]; 0.287 µmol/min/mg (strain ATCC 274) [Preiss 1976]
Source tissue in Serratia marcescens: distribution in genus Serratia [Preiss 1976]; endosperm [Preiss 1978]; leaf [Preiss 1978]
Subunits in Serratia marcescens: enzyme exist as tetrameric and dimeric forms [Preiss 1976]; dimer [Preiss 1978]
Molecular weight in Serratia marcescens: 96000 Da (dimer, dimer-tetramer equilibrium presumed) [Preiss 1978]; 186000 Da (tetramer, dimer-tetramer equilibrium presumed) [Preiss 1978]
pH optimum in Serratia marcescens: 8 [Yung 1984, Preiss 1978]; 7.5 (Hepes buffer) [Preiss 1976]; 8 (Hepes buffer) [Preiss 1976]; 8.5 (Tris buffer) [Preiss 1976]; 8.5 [Preiss 1978]
Purification in Serratia marcescens: partial [Preiss 1976, Preiss 1978]; strains ATCC 274 and ATCC 15365 [Preiss 1976]
Names used in Serratia marcescens: ADP-glucose pyrophosphorylase [Ballicora 2004]; ADPGlc PPase [Ballicora 2004]

Protein in Hordeum vulgare: P30524 (barley, var. disticum cv. Bomi) [Villand 1992a]; studied in [Villand 1992b, Kleczkowski 1991, Preiss 1978, Rudi 1997, Kleczkowski 2000, Chen 2007, Georgelis 2008a]; blpl (O04896), P30524, P55238 (blpl (O04896): barley, large subunit; P30524: barley, large subunit; P55238: barley, small subunit) [Crevillen 2003]; P55238, Q8HS72 (P55238: barley 1a, cytosolic small subunit enzyme; P55238: barley 1b, plastidial small subunit enzyme; Q8HS72: plastidial enzyme) [Johnson 2003]; two different transcripts encoding small subunit of enzyme, Hv.1a and Hv.1b [Roesti 2006]; P55238 (small subunit) [Sarma 2014]
Natural substrates and products in Hordeum vulgare: ATP + alpha-D-glucose 1-phosphate -> diphosphate + ADP-glucose (first step of starch biosynthesis) [Villand 1992a]; ATP + alpha-D-glucose 1-phosphate <=> diphosphate + ADP-glucose (first unique reaction in synthesis of alpha-1,4-glucosidic linkage) [Preiss 1978]; ATP + alpha-D-glucose 1-phosphate <=> diphosphate + ADP-glucose (one of the main regulatory steps in starch biosynthesis in plants) [Preiss 1978]; ATP + alpha-D-glucose 1-phosphate <=> diphosphate + ADP-glucose (major regulated step in the bacterial glycogen biosynthesis pathway) [Preiss 1978]; ATP + alpha-D-glucose 1-phosphate -> diphosphate + ADP-glucose (key regulatory enzyme of starch biosynthesis) [Kleczkowski 2000]; ATP + alpha-D-glucose 1-phosphate <=> ADP-D-glucose + diphosphate [Chen 2007]; ADP-glucose pyrophosphorylase catalyzes a rate-limiting step in starch synthesis [Georgelis 2008a]
Substrates and products in Hordeum vulgare: ATP + alpha-D-glucose 1-phosphate -> diphosphate + ADP-glucose [Villand 1992a, Villand 1992b, Crevillen 2003, Rudi 1997, Johnson 2003]; ATP + alpha-D-glucose 1-phosphate <=> diphosphate + ADP-glucose [Kleczkowski 1991, Preiss 1978, Kleczkowski 2000]
Metals and ions in Hordeum vulgare: Mg2+ (requirement) [Kleczkowski 1991, Preiss 1978]; Mg2+ [Chen 2007]
Activators (+) in Hordeum vulgare: 3-phosphoglycerate (slight activation) [Villand 1992a]; 3-phosphoglycerate (endospermal enzyme) [Villand 1992a]; 3-phosphoglycerate (activation) [Kleczkowski 1991, Preiss 1978]; 3-phosphoglycerate (strong) [Kleczkowski 1991]; ADP (activation, less effective than 3-phosphoglycerate) [Kleczkowski 1991]; AMP (activation, less effective than 3-phosphoglycerate) [Kleczkowski 1991]; D-fructose 1,6-bisphosphate [Kleczkowski 1991]; D-fructose 6-phosphate (activation) [Kleczkowski 1991, Preiss 1978]; D-glucose 6-phosphate (activation) [Kleczkowski 1991]; pyridoxal 5'-phosphate (activation) [Kleczkowski 1991, Preiss 1978]; 1,6-Hexanediol bisphosphate (activation) [Preiss 1978]; 2-keto-3-deoxy phosphogluconate (activation) [Preiss 1978]; 2-oxobutyrate (slight activation, pyruvate analog) [Preiss 1978]; 3-phosphoglycerate (pH-dependent) [Preiss 1978]; D-fructose 1,6-bisphosphate (allosteric activator) [Preiss 1978]; D-ribose 5-phosphate (D-fructose 6-phosphate analog) [Preiss 1978]; deoxyribose 5-phosphate (activation, D-fructose 6-phosphate analog) [Preiss 1978]; glyceraldehyde 3-phosphate [Preiss 1978]; Hydroxypyruvate (slight activation, pyruvate analog) [Preiss 1978]; NADPH [Preiss 1978]; phosphoenolpyruvate (activation) [Preiss 1978]; pyridoxal 5'-phosphate (allosteric activator) [Preiss 1978]; sedoheptulose 1,7-diphosphate (activation) [Preiss 1978]; 3-phosphoglycerate (recombinant enzyme is insensitive to 3-phosphoglycerate) [Rudi 1997]; 3-phosphoglycerate (activator follows hyberbolic kinetic) [Kleczkowski 2000]; 3-phosphoglycerate (in leaves 2fold, DTT decreases the activation) [Chen 2007]
Inhibitors (-) in Hordeum vulgare: phosphate (endospermal enzyme: weak) [Villand 1992a]; phosphate [Kleczkowski 1991]; ADP (allosteric inhibitor; not) [Preiss 1978]; AMP (allosteric inhibitor; kinetics; not) [Preiss 1978]; phosphate (allosteric inhibitor; kinetics; plants, algae, cyanobacteriae) [Preiss 1978]; phosphoenolpyruvate [Preiss 1978]; trehalose phosphate [Preiss 1978]; phosphate (recombinant enzyme is insensitive to phosphate) [Rudi 1997]; phosphate (inhibitor follows hyberbolic kinetics) [Kleczkowski 2000]
KM in Hordeum vulgare: kinetic study [Preiss 1978]; effect of activators on substrate kinetic parameters of bacterial enzymes [Preiss 1978]; 0.08 mM for ATP (pH 8.0, in presence of 2.5 mM 3-phosphoglycerate) [Kleczkowski 2000]; 0.11 mM for alpha-D-glucose 1-phosphate (pH 8.0, in presence of 2.5 mM 3-phosphoglycerate) [Kleczkowski 2000]; 0.33 mM for alpha-D-glucose 1-phosphate (pH 8.0, in absence of 3-phosphoglycerate) [Kleczkowski 2000]; 0.9 mM for ATP (pH 8.0, in absence of 3-phosphoglycerate) [Kleczkowski 2000]
Specific activity in Hordeum vulgare: 28.6 µmol/min/mg [Rudi 1997]; 11.6 µmol/min/mg (plastidial enzyme) [Johnson 2003]; 12.3 µmol/min/mg (cytosolic enzyme) [Johnson 2003]
Localisation in Hordeum vulgare: amyloplast [Kleczkowski 1991, Sarma 2014]; chloroplast stroma [Kleczkowski 2000]; plastid (small subunit Hv.1b is required for more than 90% of enzyme activity in leaf) [Roesti 2006]; chloroplast [Sarma 2014]
Source tissue in Hordeum vulgare: endosperm [Villand 1992a, Villand 1992b, Kleczkowski 1991, Preiss 1978, Crevillen 2003, Rudi 1997, Johnson 2003]; leaf [Villand 1992b, Kleczkowski 1991, Preiss 1978, Crevillen 2003, Kleczkowski 2000, Roesti 2006, Chen 2007]; seed [Preiss 1978, Rudi 1997]; embryo (abundant presence of small subunit Hv.1b) [Roesti 2006]; endosperm (presence of small subunit Hv.1b) [Roesti 2006]
Variants in Hordeum vulgare: in mutant Riso 16, the Hv.AGP.S.1. gene is substantially deleted and therefore inactive and lacks the cytosolic small subunit of enzyme in the endosperm and cytosolic enzyme activity, the Hv.AGP.S.2. gene is not affected in Riso and it has a normal plastidial enzyme activity [Johnson 2003]
Subunits in Hordeum vulgare: heterotetramer (plant enzymes, composed of two large, 51000-60000 Da, and two small subunits, 50000-55000 Da) [Kleczkowski 1991]; homotetramer (bacterial enzyme is composed of four equally-sized subunits) [Kleczkowski 1991]; homotetramer [Preiss 1978]; heterotetramer (x * 54000 + x * 55000 SDS-PAGE) [Rudi 1997]; tetramer (AGPase is a heterotetramer comprised of two identical large and two identical small subunits in plants) [Georgelis 2008a]; heterotetramer (2 * 56104, small subunit, plus 2 * x, large subunit, calculated and miolecular modeling) [Sarma 2014]
Molecular weight in Hordeum vulgare: amino acid composition and comparison [Villand 1992a, Crevillen 2003]; 210000-240000 Da [Kleczkowski 1991]; 54000 Da (x * 54000 + x * 55000 SDS-PAGE) [Rudi 1997]; 55000 Da (x * 54000 + x * 55000 SDS-PAGE) [Rudi 1997]; 56049 Da [Sarma 2014]
pH optimum in Hordeum vulgare: 8 (assay at) [Chen 2007]
Temperature optimum in Hordeum vulgare: 37 °C (assay at) [Chen 2007]
pI in Hordeum vulgare: 6.6 (calculated) [Sarma 2014]
Crystal structure in Hordeum vulgare: comparison of three-dimensional structure, substrate, and inhibitor binding specificity of AGPase small subunit from Oryza sativa ssp. japonica, Hordeum vulgare, and Triticum aestivum. Rearrangements of secondary structure elements, substrate, and inhibitor binding residues are strongly conserved and follow common folding pattern and orientation within monocot and dicot crop plants displaying a similar mode of allosteric regulation and catalytic mechanism [Sarma 2014]
Cloning in Hordeum vulgare: large subunit [Villand 1992a]; survey of plant species and tissues from which cDNA sequences encoding the small and large subunit of ADPG pyrophosphorylase are available [Kleczkowski 1991]; cloning of two isoforms, expressed in the baculovirus-insect cell system [Rudi 1997]; Hv.AGP.S.1a. and Hv.AGP.S.1b. endcode small subunit cytosolic and plastidial proteins, but not major plastidial enzyme, Hv.AGP.S.2 endcodes the novel small subunit of the plastidial form of enzyme [Johnson 2003]; DNA and amino acid sequence determination and analysis, phylogenetic analysis, and determination and analysis of rates of evolution, the number of duplications in both large and small subunit genes and document changes in the patterns of AGPase evolution over time. The AGPase large subunit family occurs early in the history of land plants, while the earliest small subunit duplication occurs after the divergence of monocots and eudicots. The large subunit also has a larger number of gene duplications than does the small subunit, overview [Georgelis 2008a]
Purification in Hordeum vulgare: purification of recombinant enzyme after attachment of a histidine tag on only one of the subunits of a multimeric enzyme [Rudi 1997]; cytosolic and plastidial enzyme of endosperm [Johnson 2003]
Names used in Hordeum vulgare: ADP-glucose pyrophosphorylase [Chen 2007, Georgelis 2008a]; AGPase [Chen 2007, Georgelis 2008a]; AGPS [Sarma 2014]

Protein in Salmonella enterica subsp. enterica serovar Typhimurium: studied in [Yung 1984, Yung 1982, Yung 1981, Ribéreau-Gayon 1971, Preiss 1978]; LT-2 mutant JP102; strains LT-2 [Lehmann 1980]; glgC (P05415) [Zabawinski 2001]
Natural substrates and products in Salmonella enterica subsp. enterica serovar Typhimurium: ATP + alpha-D-glucose 1-phosphate <=> diphosphate + ADP-glucose (major regulated step in the bacterial glycogen biosynthesis pathway) [Yung 1984, Preiss 1978]; ATP + alpha-D-glucose 1-phosphate <=> diphosphate + ADP-glucose (first unique reaction in synthesis of alpha-1,4-glucosidic linkage) [Preiss 1978]; ATP + alpha-D-glucose 1-phosphate <=> diphosphate + ADP-glucose (one of the main regulatory steps in starch biosynthesis in plants) [Preiss 1978]; ATP + alpha-D-glucose 1-phosphate -> diphosphate + ADP-glucose [Zabawinski 2001]
Substrates and products in Salmonella enterica subsp. enterica serovar Typhimurium: ATP + alpha-D-glucose 1-phosphate <=> diphosphate + ADP-glucose (specific for ATP) [Yung 1984]; ATP + alpha-D-glucose 1-phosphate <=> diphosphate + ADP-glucose [Yung 1982, Yung 1981, Lehmann 1980, Preiss 1978]; ATP + alpha-D-glucose 1-phosphate -> diphosphate + ADP-glucose [Ribéreau-Gayon 1971]
Metals and ions in Salmonella enterica subsp. enterica serovar Typhimurium: Mg2+ (requirement) [Yung 1982, Yung 1981, Lehmann 1980, Preiss 1978]
Activators (+) in Salmonella enterica subsp. enterica serovar Typhimurium: 1,6-Hexanediol bisphosphate (activation) [Yung 1984, Preiss 1978]; 2-phospho-D-glycerate (no activation) [Yung 1984]; 3-phosphoglycerate (activation) [Yung 1984, Preiss 1978]; 3-phosphoglycerate (no activation) [Yung 1984, Lehmann 1980]; ADP (no activation) [Yung 1984]; AMP (no activation) [Yung 1984]; D-fructose 1,6-bisphosphate [Yung 1984]; D-fructose 6-phosphate (activation) [Yung 1984, Yung 1982, Preiss 1978]; D-glucose 6-phosphate (no activation) [Yung 1984]; dihydroxyacetone phosphate (no activation) [Yung 1984]; NADPH (activation) [Yung 1984, Lehmann 1980, Ribéreau-Gayon 1971, Preiss 1978]; phosphoenolpyruvate (activation) [Yung 1984, Preiss 1978]; pyridoxal 5'-phosphate (activation) [Yung 1984, Lehmann 1980, Ribéreau-Gayon 1971, Preiss 1978]; sedoheptulose 1,7-diphosphate (activation) [Yung 1984, Preiss 1978]; 2,3-diphosphoglycerate (activation) [Lehmann 1980]; 2,3-diphosphoglycerate (allosteric activator) [Lehmann 1980]; 2-phospho-D-glycerate (activation) [Lehmann 1980]; 2-phospho-D-glycerate (slight activation) [Lehmann 1980]; 6-phosphogluconate (slight activation) [Lehmann 1980]; D-fructose 1,6-bisphosphate (allosteric activator) [Lehmann 1980, Preiss 1978]; D-fructose 1,6-bisphosphate (physiological modulator) [Lehmann 1980]; D-Glucose 1,6-bisphosphate (slight activation) [Lehmann 1980]; D-ribose 5-phosphate (no activation) [Lehmann 1980]; glyceraldehyde 3-phosphate (slight activation) [Lehmann 1980]; NADP+ (slight activation) [Lehmann 1980]; pyridoxal 5'-phosphate (allosteric activator) [Lehmann 1980, Preiss 1978]; D-fructose 1,6-bisphosphate (in presence of fructose 1,6-diphosphate pH-optimum decreased, effects on Km) [Ribéreau-Gayon 1971]; pyridoxal 5'-phosphate (influence on Km and pH-optimum) [Ribéreau-Gayon 1971]; 2-keto-3-deoxy phosphogluconate (activation) [Preiss 1978]; 2-oxobutyrate (slight activation, pyruvate analog) [Preiss 1978]; 3-phosphoglycerate (pH-dependent) [Preiss 1978]; D-ribose 5-phosphate (D-fructose 6-phosphate analog) [Preiss 1978]; deoxyribose 5-phosphate (activation, D-fructose 6-phosphate analog) [Preiss 1978]; glyceraldehyde 3-phosphate [Preiss 1978]; Hydroxypyruvate (slight activation, pyruvate analog) [Preiss 1978]; NADP+ [Preiss 1978]
Inhibitors (-) in Salmonella enterica subsp. enterica serovar Typhimurium: ADP [Yung 1984]; AMP [Yung 1984]; phosphate [Yung 1984, Lehmann 1980]; ADP (allosteric inhibitor) [Lehmann 1980]; AMP (allosteric inhibitor) [Lehmann 1980]; ADP (inhibition under activated and unactivated conditions) [Ribéreau-Gayon 1971]; AMP (the most potent inhibitor, inhibition under activated and unactivated conditions) [Ribéreau-Gayon 1971]; phosphate (inhibition under activated and unactivated conditions) [Ribéreau-Gayon 1971]; ADP (allosteric inhibitor; not) [Preiss 1978]; AMP (allosteric inhibitor; kinetics; not) [Preiss 1978]; phosphate (allosteric inhibitor; kinetics) [Preiss 1978]; phosphoenolpyruvate [Preiss 1978]; trehalose phosphate [Preiss 1978]
Ki in Salmonella enterica subsp. enterica serovar Typhimurium: 0.028 mM for AMP (pH 8.0, 37°C, strain LT-2, in presence of 0.25 mM fructose 1,6-bisphosphate) [Lehmann 1980]; 0.032 mM for AMP (pH 8.0, 37°C, strain JP102, in presence of 0.25 mM fructose 1,6-bisphosphate) [Lehmann 1980]; 0.096 mM for AMP (pH 8.0, 37°C, strain JP102, in presence of 1 mM fructose 1,6-bisphosphate) [Lehmann 1980]; 0.11 mM for AMP (pH 8.0, 37°C, strain LT-2, in presence of 1 mM fructose 1,6-bisphosphate) [Lehmann 1980]; 0.42 mM for ADP (pH 8.0, 37°C, strains JP102 and LT-2, in presence of 0.25 mM fructose 1,6-bisphosphate) [Lehmann 1980]; 0.93 mM for phosphate (pH 8.0, 37°C, strains LT-2, in presence of 0.25 mM fructose 1,6-bisphosphate) [Lehmann 1980]; 1 mM for ADP (pH 8.0, 37°C, strains JP102, in presence of 1 mM fructose 1,6-bisphosphate) [Lehmann 1980]; 1.1 mM for ADP (pH 8.0, 37°C, strains LT-2, in presence of 1 mM fructose 1,6-bisphosphate) [Lehmann 1980]; 1.3 mM for phosphate (pH 8.0, 37°C, strains JP102, in presence of 0.25 mM fructose 1,6-bisphosphate) [Lehmann 1980]; 1.7 mM for phosphate (pH 8.0, 37°C, strains LT-2, in presence of 1 mM fructose 1,6-bisphosphate) [Lehmann 1980]; 2 mM for phosphate (pH 8.0, 37°C, strains JP102, in presence of 1 mM fructose 1,6-bisphosphate) [Lehmann 1980]; Ki of phosphate, ADP, AMP when NADPH, fructose 1,6-bisphosphate and pyridoxalphosphate are activators [Ribéreau-Gayon 1971]
KM in Salmonella enterica subsp. enterica serovar Typhimurium: 2 mM for ATP (pH 8.0, 37°C, strain JP102, kinetic study) [Lehmann 1980]; 2.4 mM for ATP (pH 8.0, 37°C, strain LT-2, kinetic study) [Lehmann 1980]; 0.21 mM for alpha-D-glucose 1-phosphate (pH 8.4, 37°C, influence of activators on Km) [Ribéreau-Gayon 1971]; 2.4 mM for ATP (pH 8.4, 37°C, influence of activators on Km) [Ribéreau-Gayon 1971]; kinetic study [Preiss 1978]; effect of activators on substrate kinetic parameters of bacterial enzymes [Preiss 1978]
Specific activity in Salmonella enterica subsp. enterica serovar Typhimurium: 106 µmol/min/mg [Lehmann 1980]; 0.96 µmol/min/mg [Ribéreau-Gayon 1971]
Source tissue in Salmonella enterica subsp. enterica serovar Typhimurium: endosperm [Preiss 1978]; leaf [Preiss 1978]
Subunits in Salmonella enterica subsp. enterica serovar Typhimurium: homotetramer [Yung 1982, Yung 1981, Preiss 1978]; homotetramer (4 * 48000, SDS-PAGE) [Lehmann 1980]
Molecular weight in Salmonella enterica subsp. enterica serovar Typhimurium: N-terminal sequence and comparison [Yung 1982, Yung 1981]; amino acid composition and comparison [Yung 1982, Yung 1981, Lehmann 1980, Preiss 1978, Zabawinski 2001]; 48000 Da (4 * 48000, SDS-PAGE) [Lehmann 1980]; 190000 Da (sucrose density gradient centrifugation) [Lehmann 1980]; 195000 Da (PAGE) [Lehmann 1980]
pH optimum in Salmonella enterica subsp. enterica serovar Typhimurium: 7.5-8.5 (broad, Tris buffer) [Ribéreau-Gayon 1971]
Stability in Salmonella enterica subsp. enterica serovar Typhimurium: glycerol, 20% stabilizes [Lehmann 1980]
Storage in Salmonella enterica subsp. enterica serovar Typhimurium: -70°C, in 50 mM Tris-HCl buffer, pH 7.2, 10 mM potassium phosphate, 0.5 mM dithioerythritol, 20% glycerol, stable [Lehmann 1980]
Purification in Salmonella enterica subsp. enterica serovar Typhimurium: partial [Ribéreau-Gayon 1971]

References:
[Yung 1984] Yung, S.G.; Paule, M.; Beggs, R.; Greenberg, E.; Preiss, J. Biosynthesis of bacterial glycogen: characterization of adenosine diphosphate glucose synthetases from Enterobacter hafniae and Aeromonas hydrophila (1984), Arch. Microbiol., 138, 1-8.
[Villand 1992a] Villand, P.; Olsen, O.A.; Kilian, A.; Kleczkowski, L.A. ADP-glucose pyrophosphorylase large subunit cDNA from barley endosperm (1992), Plant Physiol., 100, 1617-1618.
[Ghosh 1966] Ghosh, H.P.; Preiss, J. Adenosine diphosphate glucose pyrophosphorylase. A regulatory enzyme in the biosynthesis of starch in spinach leaf chloroplasts (1966), J. Biol. Chem., 241, 4491-4504.
[Copeland 1981] Copeland, L.; Preiss, J. Purification of spinach leaf ADPglucose pyrophophorylase (1981), Plant Physiol., 68, 996-1001.
[Yung 1982] Yung, S.G.; Preiss, J. Biosynthesis of bacterial glycogen: purification and structural and immunological properties of Rhodopseudomonas sphaeroides ADPglucose synthetase (1982), J. Bacteriol., 151, 742-749.
[Yung 1981] Yung, S.G.; Preiss, J. Biosynthesis of bacterial glycogen: purification and structural properties of Rhodospirillum tenue adenosine diphosphate glucose synthetase (1981), J. Bacteriol., 147, 101-109.
[Lehmann 1980] Lehmann, M.; Preiss, J. Biosynthesis of bacterial glycogen: purification and properties of Salmonella typhimurium LT-2 adenosine diphosphate glucose pyrophosphorylase (1980), J. Bacteriol., 143, 120-127.
[Preiss 1976] Preiss, J.; Crawford, K.; Downey, J.; Lammel, C.; Greenberg, E. Kinetic properties of Serratia marcescens adenosine 5-diphosphate glucose pyrophosphorylase (1976), J. Bacteriol., 127, 193-203.
[Villand 1992b] Villand, P.; Aalen, R.; Olsen O.A.; Lüthi, E.; Lönneborg, A.; Kleczkowski, L.A. PCR amplification and sequences of cDNA clones for the small and large subunits of ADP-glucose pyrophosphorylase from barley tissues (1992), Plant Mol. Biol., 19, 381-389.
[Kleczkowski 1991] Kleczkowski, L.A.; Villand, P.; Lönneborg, A.; Olsen O.A.; Lüthi, E. Plant ADP-glucose pyrophosphoylase - recent advances and biotechnological perspectives (1991), Z. Naturforsch. C, 46c, 605-612.
[Ribéreau-Gayon 1971] Ribéreau-Gayon, G.; Sabraw, A.; Lammel, C.; Preiss, J. Biosynthesis of bacterial glycogen IX: regulatory properties of the adenosine diphosphate glucose pyrophosphrylases of the Enterobacterieae (1971), Arch. Biochem. Biophys., 142, 675-692.
[Preiss 1978] Preiss, J. Regulation of adenosine diphosphate glucose pyrophosphorylase (1978), Adv. Enzymol. Relat. Areas Mol. Biol., 46, 317-381.
[Zabawinski 2001] Zabawinski, C.; Van Den Koornhuyse, N.; D'Hulst, C.; Schlichting, R.; Giersch, C.; Delrue, B.; Lacroix, J.M.; Preiss, J.; Ball, S. Starchless mutants of Chlamydomonas reinhardtii lack the small subunit of a heterotetrameric ADP-glucose pyrophosphorylase (2001), J. Bacteriol., 183, 1069-1077.
[Crevillen 2003] Crevillen, P.; Ballicora, M.A.; Merida, A.; Preiss, J.; Romero, J.M. The different large subunit isoforms of Arabidopsis thaliana ADP-glucose pyrophosphorylase confer distinct kinetic and regulatory properties to the heterotetrameric enzyme (2003), J. Biol. Chem., 278, 28508-28515.
[Rudi 1997] Rudi, H.; Doan, D.N.P.; Olsen, O.A. A (His)6-tagged recombinant barley (Hordeum vulgare L.) endosperm ADP-glucose pyrophosphorylase expressed in the baculovirus-insect cell system is insensitive to allosteric regulation by 3-phosphoglycerate and inorganic phosphate (1997), FEBS Lett., 419, 124-130.
[Kleczkowski 2000] Kleczkowski, L.A. Is leaf ADP-glucose pyrophosphorylase an allosteric enzyme? (2000), Biochim. Biophys. Acta, 1476, 103-108.
[Johnson 2003] Johnson, P.E.; Patron, N.J.; Bottrill, A.R.; Dinges, J.R.; Fahy, B.F.; Parker, M.L.; Waite, D.N.; Denyer, K. A low-starch barley mutant, riso 16, lacking the cytosolic small subunit of ADP-glucose pyrophosphorylase, reveals the importance of the cytosolic isoform and the identity of the plastidial small subunit (2003), Plant Physiol., 131, 684-696.
[Ballicora 2004] Ballicora, M.A.; Iglesias, A.A.; Preiss, J. ADP-glucose pyrophosphorylase: A regulatory enzyme for plant starch synthesis (2004), Photosynth. Res., 79, 1-24.
[Roesti 2006] Roesti, S.; Rudi, H.; Rudi, K.; Opsahl-Sorteberg, H.G.; Fahy, B.; Denyer, K. The gene encoding the cytosolic small subunit of ADP-glucose pyrophosphorylase in barley endosperm also encodes the major plastidial small subunit in the leaves (2006), J. Exp. Bot., 57, 3619-3626.
[Chen 2007] Chen, L.S.; Qi, Y.P. Dithiothreitol decreases in vitro activity of ADP-glucose pyrophosphorylase from leaves of apple (Malus domestica Borkh.) and many other plant species (2007), Phytochem. Anal., 18, 300-305.
[Georgelis 2008a] Georgelis, N.; Braun, E.L.; Hannah, L.C. Duplications and functional divergence of ADP-glucose pyrophosphorylase genes in plants (2008), BMC Evol. Biol., 8, 232.
[Meyer 2007] Meyer, F.D.; Talbert, L.E.; Martin, J.M.; Lanning, S.P.; Greene, T.W.; Giroux, M.J. Field evaluation of transgenic wheat expressing a modified ADP-glucose pyrophosphorylase large subunit (2007), Crop Sci., 47, 336-342.
[Dai 2010] Dai, Z. Activities of enzymes involved in starch synthesis in wheat grains differing in starch content (2010), Russ. J. Plant Physiol., 57, 74-78.
[Danishuddin 2011] Danishuddin, M.; Chatrath, R.; Singh, R. Insights of interaction between small and large subunits of ADP-glucose pyrophosphorylase from bread wheat (Triticum aestivum L.) (2011), Bioinformation, 6, 144-148.
[Lohot 2010] Lohot, V.; Sharma-Natu, P.; Pandey, R.; Ghildiyal, M. ADP-glucose pyrophosphorylase activity in relation to starch accumulation and grain growth in wheat cultivars (2010), Curr. Sci., 98, 426-430.
[Sarma 2014] Sarma, K.; Sen, P.; Barooah, M.; Choudhury, M.D.; Roychoudhury, S.; Modi, M.K. Structural comparison, substrate specificity, and inhibitor binding of AGPase small subunit from monocot and dicot: present insight and future potential (2014), BioMed Res. Int., 2014, 583606.